Otud7b: innate immunity interactions
Curated in InnateDB. Organism: Mus musculus.

Otud7b interacts with Irf8 (physical association; Otud7b dna). chromatin immunoprecipitation array, macrophage, ascites, PMID 21731497